Signalling pathway and key factors which regulated the mitochondrial energy metabolism in MSCs
The role and mechanism of mitochondrial functions and energy metabolism in the function regulation of the mesenchymal stem cells. Wanhao Yan, et al. Stem Cell Res Ther. 2021;12:140. PMC7890860, Fig. 4

The signalling pathway and key factors which regulated the mitochondrial energy metabolism in MSCs. PKCλ/ι can activate HIF-1α, while HIF-1α promotes glycolysis and decreases ROS level in MSCs. SIRT3 and PGC-1α can induce SOD2, which regulate the ROS levels and promote OXPHOS in MSCs. In addition, PGC-1α can stimulate mitochondrial biogenesis and respiration through induction of UCP2, which can increase thermogenesis upon activation. Mechanismly, SIRT1 induces phosphorylation of LKB1 by deacetylation of LKB1. LKB1 activates AMPK through phosphorylation of AMPK. And mTORC1 is a downstream target of AMPK, which is negatively regulated by AMPK, can phosphorylate PGC-1α. And also SIRT1 can directly deacetylate the phosphorylated PGC-1α. Therefore, LKB1, AMPK, and SIRT1 all participate in the regulation of PGC-1α. AMPK, Adenosine 5′-monophosphate-activated protein kinase. HIF-1α, Hypoxia-inducible factor-1α. LKB1, Liver kinase B1. MSCs, Mesenchymal stem cells. mTORC1, Mammalian target of rapamycin complex 1. OXPHOS, Oxidative phosphorylation. PGC-1α, PPARγ coactivator-1α. PKCλ/ι, Protein kinase C isoform λ/ι. ROS, Reactive oxygen species. SIRT, Sirtuin. SOD2, Superoxide dismutase 2. UCP, uncoupling protein

Candidate Homo sapiens genes, from OCR of the figure and alias matching: SIRT1, UCP2, SIRT3, SOD2
